ModelSEED biochemistry: EC 2.4.1 (part 7 of 14)

1594 reactions.

unnamed reaction (rxn46817): Glycerol-3-phosphate + UDP-D-galactopyranose <=> UDP + H+ + alpha-D-Galactosyl-(1,1')-sn-glycerol 3-phosphate. EC 2.4.1.96; dG'0 -1.5 +/- 0.7 kcal/mol (eQuilibrator); MetaCyc 2.4.1.96-RXN; Rhea 20341, 20342, 20343, 20344
sucrose:sucrose 1'-beta-D-fructosyltransferase (rxn00012): 2 Sucrose <=> D-Glucose + 1F-beta-D-Fructosylsucrose. EC 2.4.1.99; KEGG R00015; MetaCyc RXN-1781; Rhea 23312, 23313, 23314, 23315; also called Sucrose:sucrose 1F-beta-D-fructosyltransferase; sucrose:sucrose 1F-beta-D-fructosyltransferase
sucrose:sucrose 1'-beta-D-fructosyltransferase (rxn15003): 2 Sucrose <=> beta-D-Glucose + 1F-beta-D-Fructosylsucrose. EC 2.4.1.99; KEGG R00015; MetaCyc RXN-1781
sucrose:sucrose 1'-beta-D-fructosyltransferase (rxn15004): 2 Sucrose <=> 1F-beta-D-Fructosylsucrose + alpha-D-Glucose. EC 2.4.1.99; KEGG R00015
RXN-1781.v (rxn23731): 2 Sucrose <=> beta-D-Glucose + 1F-beta-D-Fructosylsucrose. EC 2.4.1.99; KEGG R00015; MetaCyc RXN-1781; also called sucrose:sucrose 1'-beta-D-fructosyltransferase; obsolete duplicate of rxn15003, rxn38360
sucrose:sucrose 1-fructosyltransferase (rxn27253): 2 Sucrose <=> beta-D-Glucose + Inulin. EC 2.4.1.99; MetaCyc SUCROSE-1F-FRUCTOSYLTRANSFERASE-RXN; also called SST; sucrose 1F-fructosyltransferase; sucrose-sucrose 1-fructosyltransferase; sucrose:sucrose 1'-beta-D-fructosyltransferase; not balanced as written (MI:C:30/H:49/O:25/R:1)
RXN-1781.e (rxn38360): 2 Sucrose <=> beta-D-Glucose + 1F-beta-D-Fructosylsucrose. EC 2.4.1.99; KEGG R00015; MetaCyc RXN-1781; also called sucrose:sucrose 1'-beta-D-fructosyltransferase; obsolete duplicate of rxn15003, rxn23731
SUCROSE-1F-FRUCTOSYLTRANSFERASE-RXN.e (rxn38717): 2 Sucrose <=> beta-D-Glucose + Inulin. EC 2.4.1.99; MetaCyc SUCROSE-1F-FRUCTOSYLTRANSFERASE-RXN; also called SST; sucrose 1F-fructosyltransferase; sucrose-sucrose 1-fructosyltransferase; sucrose:sucrose 1'-beta-D-fructosyltransferase; not balanced as written (MI:C:30/H:49/O:25/R:1); obsolete duplicate of rxn27253
RXN-1801.c (rxn23732): 2 1F-beta-D-Fructosylsucrose <=> Sucrose + Inulin. EC 2.4.1.100; MetaCyc RXN-1801
RXN-1801.v (rxn23733): 2 1F-beta-D-Fructosylsucrose <=> Sucrose + Inulin. EC 2.4.1.100; MetaCyc RXN-1801; obsolete duplicate of rxn23732
alpha-1,3-mannosyl-glycoprotein 2-beta-N-acetylglucosaminyltransferase (rxn17492): UDP-N-acetylglucosamine + 3-(alpha-D-Mannosyl)-beta-D-mannosyl-R <=> UDP + H+ + 3-(2-[N-Acetyl-beta-D-glucosaminyl]-alpha-D-mannosyl)-beta-D- mannosyl-R. EC 2.4.1.101; MetaCyc 2.4.1.101-RXN; also called GnTI; N-acetylglucosaminyltransferase I; N-glycosyl-oligosaccharide-glycoprotein N-acetylglucosaminyltransferase I; UDP-N-acetyl-D-glucosamine:3-(alpha-D-mannosyl)-beta-D-mannosyl-glycoprotein 2-beta-N-acetyl-D-glucosaminyltransferase
alpha-1,3-mannosyl-glycoprotein beta-1,2-N-acetylglucosaminyltransferase, putative (rxn31291): UDP-N-acetylglucosamine + G00012 <=> UDP + G00013. EC 2.4.1.101; not balanced as written (CPDFORMERROR)
2.4.1.101-RXN.g (rxn37917): UDP-N-acetylglucosamine + 3-(alpha-D-Mannosyl)-beta-D-mannosyl-R <=> UDP + H+ + 3-(2-[N-Acetyl-beta-D-glucosaminyl]-alpha-D-mannosyl)-beta-D- mannosyl-R. EC 2.4.1.101; MetaCyc 2.4.1.101-RXN; also called GnTI; N-acetylglucosaminyltransferase I; N-glycosyl-oligosaccharide-glycoprotein N-acetylglucosaminyltransferase I; UDP-N-acetyl-D-glucosamine:3-(alpha-D-mannosyl)-beta-D-mannosyl-glycoprotein 2-beta-N-acetyl-D-glucosaminyltransferase; obsolete duplicate of rxn17492
unnamed reaction (rxn43035): UDP-N-acetylglucosamine + Mannosyl5-N-Glycans <=> UDP + H+ + Mannosyl5-N-acetyl-glucosamine2-R. EC 2.4.1.101; MetaCyc 2.4.1.101-RXN
UDP-N-acetyl-D-glucosamine:O-glycosyl-glycoprotein (N-acetyl-D-glucosamine to N-acetyl-D-galactosamine of beta-D-galactosyl-1,3-N-acetyl-D-galactosaminyl-R) beta-1,6-N-acetyl-D-glucosaminyltransferase (rxn06731): UDP-N-acetylglucosamine + beta-D-Galactosyl-1,3-N-acetyl-D-galactosaminyl-R <=> UDP + H+ + beta-D-Galactosyl-1,3-(N-acetyl-beta-D-glucosaminyl-1,6)-N-acetyl-D- galactosaminyl-R. EC 2.4.1.102; KEGG R04575; Rhea 18705, 18706, 18707, 18708; also called (N-acetyl-D-glucosamine to N-acetyl-D-galactosamine of; beta-1,6-N-acetyl-D-glucosaminyltransferase; beta-D-galactosyl-1,3-N-acetyl-D-galactosaminyl-R)
uridine diphosphoacetylglucosamine-mucin beta-(1->6)-acetylglucosaminyltransferase (rxn17493): UDP-N-acetylglucosamine + BETA-D-GALACTOSYL-ETCETERA-GALACTOSAMINY <=> UDP + H+ + GALACTOSYL-BETA-GALACTOSAMINYL-R. EC 2.4.1.102; MetaCyc 2.4.1.102-RXN; also called O-glycosyl-oligosaccharide-glycoprotein N-acetylglucosaminyltransferase I; UDP-N-acetyl-D-glucosamine:O-glycosyl-glycoprotein (N-acetyl-D-glucosamine to N-acetyl-D-galactosamine of beta-D-galactosyl-(1->3)-N-acetyl-D-galactosaminyl-R) 6-beta-N-acetyl-D-glucosaminyltransferase; UDP-N-acetyl-D-glucosamine:O-glycosyl-glycoprotein (N-acetyl-D-glucosamine to N-acetyl-D-galactosamine of beta-D-galactosyl-1,3-N-acetyl-D-galactosaminyl-R) beta-1,6-N-acetyl-D-glucosaminyltransferase; beta-1,3-galactosyl-O-glycosyl-glycoprotein beta-1,6-N-acetylglucosaminyltransferase
unnamed reaction (rxn40802): UDP-N-acetylglucosamine + Core1 <=> UDP + H+ + Core2. EC 2.4.1.102; MetaCyc 2.4.1.102-RXN
UDPglucose:1,2-dihydroxy-9,10-anthraquinone 2-O-beta-D-glucosyltransferase (rxn02550): UDP-glucose + Alizarin => UDP + H+ + 1-Hydroxy-2-(beta-D-glucosyloxy)-9,10-anthraquinone. EC 2.4.1.103; KEGG R03573; MetaCyc ALIZARIN-2-BETA-GLUCOSYLTRANSFERASE-RXN; Rhea 20677, 20678, 20679, 20680; also called 2-O-beta-D-glucosyltransferase; UDP-glucose:1,2-dihydroxy-9,10-anthraquinone 2-O-beta-D-glucosyltransferase; UDPglucose:1,2-dihydroxy-9,10-anthraquinone; alizarin 2-beta-glucosyltransferase
uridine diphosphoglucose-alizarin glucosyltransferase (rxn19130): Alizarin + UDP-GLUCOSE => UDP + H+ + 1-Hydroxy-2-(beta-D-glucosyloxy)-9,10-anthraquinone. EC 2.4.1.103; MetaCyc ALIZARIN-2-BETA-GLUCOSYLTRANSFERASE-RXN; also called UDP-glucose:1,2-dihydroxy-9,10-anthraquinone 2-O-beta-D-glucosyltransferase; alizarin 2-beta-glucosyltransferase
UDPglucose:7,8-dihydroxycoumarin 7-O-beta-D-glucosyltransferase (rxn02531): UDP-glucose + Daphnetin => UDP + H+ + Daphnin. EC 2.4.1.104; dG'0 -18.4 +/- 0.5 kcal/mol (eQuilibrator); KEGG R03548; MetaCyc 2.4.1.104-RXN; Rhea 14325, 14326, 14327, 14328; also called UDP-glucose:7,8-dihydroxycoumarin 7-O-beta-D-glucosyltransferase; UDP-glucose:o-dihydroxycoumarin glucosyltransferase; o-dihydroxycoumarin 7-O-glucosyltransferase; uridine diphosphoglucose-o-dihydroxycoumarin 7-O-glucosyltransferase
o-dihydroxycoumarin 7-O-glucosyltransferase (rxn17494): Daphnetin + UDP-GLUCOSE => UDP + H+ + Daphnin. EC 2.4.1.104; dG'0 -19.0 +/- 0.4 kcal/mol (eQuilibrator); MetaCyc 2.4.1.104-RXN; also called UDP-glucose:7,8-dihydroxycoumarin 7-O-beta-D-glucosyltransferase; UDP-glucose:o-dihydroxycoumarin glucosyltransferase; uridine diphosphoglucose-o-dihydroxycoumarin 7-O-glucosyltransferase
UDPglucose:vitexin 2''-O-beta-D-glucosyltransferase (rxn02544): UDP + Flavosativaside => UDP-glucose + H+ + Vitexin. EC 2.4.1.105; KEGG R03565; MetaCyc VITEXIN-BETA-GLUCOSYLTRANSFERASE-RXN; Rhea 21956, 21957, 21958, 21959; also called UDP-glucose:vitexin 2''-O-beta-D-glucosyltransferase; uridine diphosphoglucose-vitexin 2''-glucosyltransferase; vitexin beta-glucosyltransferase
UDP-glucose:vitexin 2''-O-beta-D-glucosyltransferase (rxn27442): UDP + Flavosativaside => H+ + Vitexin + UDP-GLUCOSE. EC 2.4.1.105; MetaCyc VITEXIN-BETA-GLUCOSYLTRANSFERASE-RXN; also called uridine diphosphoglucose-vitexin 2''-glucosyltransferase; vitexin beta-glucosyltransferase
UDPglucose:isovitexin 2''-O-beta-D-glucosyltransferase (rxn02616): UDP-glucose + Isovitexin <=> UDP + H+ + Isovitexin 2''-O-beta-D-glucoside. EC 2.4.1.106; dG'0 -1.4 +/- 0.6 kcal/mol (eQuilibrator); KEGG R03686; MetaCyc ISOVITEXIN-BETA-GLUCOSYLTRANSFERASE-RXN; also called UDP-glucose:isovitexin 2''-O-beta-D-glucosyltransferase; isovitexin beta-glucosyltransferase; uridine diphosphoglucose-isovitexin 2''-glucosyltransferase
UDP-glucose:isovitexin  2''-O-beta-D-glucosyltransferase (rxn19953): Isovitexin + UDP-GLUCOSE <=> UDP + H+ + Isovitexin 2''-O-beta-D-glucoside. EC 2.4.1.106; dG'0 -2.1 +/- 0.5 kcal/mol (eQuilibrator); MetaCyc ISOVITEXIN-BETA-GLUCOSYLTRANSFERASE-RXN; also called UDP-glucose:isovitexin 2''-O-beta-D-glucosyltransferase; isovitexin beta-glucosyltransferase; uridine diphosphoglucose-isovitexin 2''-glucosyltransferase
Dolichyl-phosphate-D-mannose:protein O-D-mannosyltransferase (rxn06575): Protein + Dolichyl phosphate D-mannose <=> H+ + Dolichyl phosphate + O-D-Mannosylprotein. EC 2.4.1.109
Dolichyl-phosphate-D-mannose:protein O-D-mannosyltransferase (rxn11590): Protein serine + Dolichyl phosphate D-mannose <=> H+ + Dolichyl phosphate + O-D-Mannosylprotein. EC 2.4.1.109; KEGG R04072
dolichyl-phosphate-mannose-protein mannosyltransferase (rxn17495): CPD-171 + General-Protein-Substrates <=> DOLICHOLP + O-D-MANNOSYL-PROTEIN. EC 2.4.1.109; MetaCyc 2.4.1.109-RXN; also called dolichol phosphomannose-protein mannosyltransferase; dolichyl-phosphate-D-mannose:protein O-D-mannosyltransferase; protein O-D-mannosyltransferase; not balanced as written (MI:C:-1/H:-1/N:-1/O:-1/R:-1|CI:-1)
unnamed reaction (rxn46652): CPD-171 + Protein-L-serine-or-L-threonine <=> H+ + DOLICHOLP + O-D-MANNOSYL-PROTEIN. EC 2.4.1.109; MetaCyc 2.4.1.109-RXN
GDPmannose:tRNA(Asp)-quenosine O-5''-beta-D-mannosyltransferase (rxn06582): GDP-mannose + tRNA(Asp)-queuosine <=> GDP + H+ + tRNA(Asp)-O-5''-beta-D-mannosylqueuosine. EC 2.4.1.110; KEGG R04082
GDP-mannose:tRNAAsp-queuosine O-5''-beta-D-mannosyltransferase (rxn17496): GDP-mannose + tRNAs-Asp-with-queuosine <=> GDP + H+ + CPD-8536. EC 2.4.1.110; MetaCyc 2.4.1.110-RXN; also called tRNA-queuosine beta-mannosyltransferase
UDPglucose:coniferyl-alcohol 4'-beta-D-glucosyltransferase (rxn01888): UDP-glucose + Coniferol => UDP + H+ + Coniferin. EC 2.4.1.111; dG'0 -20.0 +/- 0.6 kcal/mol (eQuilibrator); KEGG R02594; MetaCyc 2.4.1.111-RXN; Rhea 23944, 23945, 23946, 23947; also called UDP-glucose coniferyl alcohol glucosyltransferase; UDP-glucose:coniferyl-alcohol 4'-beta-D-glucosyltransferase; coniferyl-alcohol glucosyltransferase; uridine diphosphoglucose-coniferyl alcohol glucosyltransferase
UDPglucose:coniferyl-alcohol 4'-beta-D-glucosyltransferase (rxn02575): UDP-glucose + Sinapyl alcohol => UDP + H+ + Syringin. EC 2.4.1.111; dG'0 -18.4 +/- 0.5 kcal/mol (eQuilibrator); KEGG R03605; MetaCyc RXN-90; Rhea 57460, 57461, 57462, 57463
UDPglucose:coniferyl-alcohol 4'-beta-D-glucosyltransferase (rxn02815): UDP-glucose + p-Coumaryl alcohol => UDP + H+ + p-Coumaryl alcohol 4-O-glucoside. EC 2.4.1.111; dG'0 -18.4 +/- 0.5 kcal/mol (eQuilibrator); KEGG R04005
uridine diphosphoglucose-coniferyl alcohol glucosyltransferase (rxn17497): Coniferol + UDP-GLUCOSE => UDP + H+ + Coniferin. EC 2.4.1.111; dG'0 -20.7 +/- 0.5 kcal/mol (eQuilibrator); MetaCyc 2.4.1.111-RXN; also called UDP-glucose coniferyl alcohol glucosyltransferase; UDP-glucose:coniferyl-alcohol 4'-beta-D-glucosyltransferase; coniferyl-alcohol glucosyltransferase
RXN-90.c (rxn25285): Sinapyl alcohol + UDP-GLUCOSE => UDP + H+ + Syringin. EC 2.4.1.111; dG'0 -19.1 +/- 0.4 kcal/mol (eQuilibrator); MetaCyc RXN-90
UDPglucose:coniferyl-alcohol 4'-beta-D-glucosyltransferase (rxn32709): UDP-glucose + coumaryl-alcohol <=> UDP + p-Coumaryl alcohol 4-O-glucoside. EC 2.4.1.111; not balanced as written (CPDFORMERROR)
alpha-1,4-glucan-protein synthase (UDP-forming) (rxn27511): Protein + UDP-GLUCOSE <=> UDP + CPD-8540. EC 2.4.1.112; not balanced as written (MI:C:-4/H:-6/N:-2/O:-2/R:-1|CI:-1)
alpha-1,4-glucan-protein synthase (UDP-forming) (rxn27512): General-Protein-Substrates + UDP-GLUCOSE <=> UDP + CPD-8540. EC 2.4.1.112; not balanced as written (MI:C:-4/H:-5/N:-2/O:-2/R:-3|CI:-2)
ADPglucose:protein 4-alpha-D-glucosyltransferase (rxn06164): ADPglucose + Protein <=> ADP + alpha-D-Glucosyl-protein. EC 2.4.1.113; KEGG R02420; not balanced as written (MI:C:-4/H:-6/N:-2/O:-2/R:-1|CI:-1)
ADP-glucose:protein glucosyltransferase (rxn17498): ADPglucose + General-Protein-Substrates <=> ADP + CPD-8540. EC 2.4.1.113; MetaCyc 2.4.1.113-RXN; also called ADP-glucose:protein 4-alpha-D-glucosyltransferase; adenosine diphosphoglucose-protein glucosyltransferase; alpha-1,4-glucan-protein synthase (ADP-forming); not balanced as written (MI:C:-4/H:-5/N:-2/O:-2/R:-3|CI:-2)
unnamed reaction (rxn41591): ADPglucose + GLYCOGENIN <=> ADP + H+. EC 2.4.1.113; MetaCyc 2.4.1.113-RXN; not balanced as written (MI:C:-15/H:-20/N:-1/O:-7/R:-2|CI:-1)
UDPglucose:trans-2-hydroxycinnamate O-beta-D-glucosyltransferase (rxn02634): UDP-glucose + trans-2-Hydroxycinnamate => UDP + H+ + beta-D-Glucosyl-2-coumarate. EC 2.4.1.114; dG'0 -18.4 +/- 0.5 kcal/mol (eQuilibrator); KEGG R03710; MetaCyc 2.4.1.114-RXN; Rhea 10236, 10237, 10238, 10239; also called 2-coumarate O-beta-glucosyltransferase; UDP-glucose:trans-2-hydroxycinnamate O-beta-D-glucosyltransferase; UDPG:o-coumaric acid O-glucosyltransferase; uridine diphosphoglucose-o-coumarate glucosyltransferase
2-coumarate O-beta-glucosyltransferase (rxn17499): trans-2-Hydroxycinnamate + UDP-GLUCOSE => UDP + H+ + beta-D-Glucosyl-2-coumarate. EC 2.4.1.114; dG'0 -19.1 +/- 0.4 kcal/mol (eQuilibrator); MetaCyc 2.4.1.114-RXN; also called UDP-glucose:trans-2-hydroxycinnamate O-beta-D-glucosyltransferase; UDPG:o-coumaric acid O-glucosyltransferase; uridine diphosphoglucose-o-coumarate glucosyltransferase
2-coumarate O-beta-glucosyltransferase (rxn32130): UDP-glucose + trans-2-Hydroxycinnamate => UDP + H+ + beta-D-Glucosyl-2-coumarate. EC 2.4.1.114; dG'0 -18.4 +/- 0.5 kcal/mol (eQuilibrator); KEGG R03710; MetaCyc 2.4.1.114-RXN; Rhea 10236, 10237, 10238, 10239; also called UDP-glucose:trans-2-hydroxycinnamate O-beta-D-glucosyltransferase; UDPG:o-coumaric acid O-glucosyltransferase; UDPglucose:trans-2-hydroxycinnamate O-beta-D-glucosyltransferase; uridine diphosphoglucose-o-coumarate glucosyltransferase; obsolete duplicate of rxn02634, rxn32131
2-coumarate O-beta-glucosyltransferase (rxn32131): UDP-glucose + trans-2-Hydroxycinnamate => UDP + H+ + beta-D-Glucosyl-2-coumarate. EC 2.4.1.114; dG'0 -18.4 +/- 0.5 kcal/mol (eQuilibrator); KEGG R03710; MetaCyc 2.4.1.114-RXN; Rhea 10236, 10237, 10238, 10239; also called UDP-glucose:trans-2-hydroxycinnamate O-beta-D-glucosyltransferase; UDPG:o-coumaric acid O-glucosyltransferase; UDPglucose:trans-2-hydroxycinnamate O-beta-D-glucosyltransferase; uridine diphosphoglucose-o-coumarate glucosyltransferase; obsolete duplicate of rxn02634, rxn32130
UDP-glucose:anthocyanidin 3-O-D-glucosyltransferase (rxn04389): UDP-glucose + Pelargonidin <=> UDP + H+ + Pelargonidin 3-glucoside. EC 2.4.1.115; dG'0 -18.4 +/- 0.5 kcal/mol (eQuilibrator); KEGG R06534; MetaCyc PELUDP-RXN; Rhea 61504, 61505, 61506, 61507
UDP-glucose:anthocyanidin 3-O-D-glucosyltransferase (rxn04390): UDP-glucose + IdB 1027 <=> UDP + Cyanidin 3-O-glucoside. EC 2.4.1.115; KEGG R06535; MetaCyc RXN1F-775
UDP-glucose:anthocyanidin 3-O-D-glucosyltransferase (rxn04391): UDP-glucose + Ephdine <=> UDP + Mirtillin. EC 2.4.1.115; KEGG R06536; MetaCyc RXN-7815; Rhea 61500, 61501, 61502, 61503
UDPglucose:anthocyanidin 3-O-beta-D-glucosyltransferase (rxn06487): UDP-glucose + Anthocyanidin <=> UDP + H+ + Anthocyanidin-3-O-D-glucoside. EC 2.4.1.115; KEGG R03797
UDP-glucose:anthocyanidin/flavonol 3-O-glucosyltransferase (rxn17500): Anthocyanidins + UDP-GLUCOSE <=> UDP + H+ + ANTHOCYANIDIN-3-O-D-GLUCOSIDE. EC 2.4.1.115; MetaCyc 2.4.1.115-RXN; also called 3-GT; UDP-D-glucose:anthocyanidin 3-O-beta-D-glucosyltransferase; UDP-glucose:anthocyanidin 3-O-D-glucosyltransferase; UDP-glucose:cyanidin-3-O-glucosyltransferase; not balanced as written (MI:H:6/O:4/R:-7|CI:-1)
PELUDP-RXN.c (rxn20506): Pelargonidin + UDP-GLUCOSE <=> UDP + H+ + Pelargonidin 3-glucoside. EC 2.4.1.115; dG'0 -19.0 +/- 0.4 kcal/mol (eQuilibrator); MetaCyc PELUDP-RXN
RXN-7815.c (rxn24461): Ephdine + UDP-GLUCOSE <=> UDP + Mirtillin. EC 2.4.1.115; MetaCyc RXN-7815
RXN1F-775.c (rxn26529): IdB 1027 + UDP-GLUCOSE <=> UDP + Cyanidin 3-O-glucoside. EC 2.4.1.115; MetaCyc RXN1F-775
unnamed reaction (rxn44099): UDP-glucose + 3,5,7-trihydroxy-2-(4-hydroxy-3-methoxyphenyl)chromenium <=> UDP + Peonidin-3-glucoside. EC 2.4.1.115; MetaCyc RXN-17675; Rhea 61508, 61509, 61510, 61511
UDP-glucose:pelargonidin 3-O-rutinoside 5-O-beta-D-glucosyltransferase (rxn04618): UDP-glucose + Pelargonidin 3-O-rutinoside => UDP + H+ + Pelargonidin 3-rutinoside-5-glucopyranoside. EC 2.4.1.116; dG'0 -18.3 +/- 0.5 kcal/mol (eQuilibrator); KEGG R06803; MetaCyc RXN-7832; also called 5-O-beta-D-glucosyltransferase; UDP-glucose:pelargonidin 3-O-rutinoside; cyanidin-3-rhamnosylglucoside 5-O-glucosyltransferase
UDP-glucose:cyanidin 3-O-rutinoside 5-O-beta-D-glucosyltransferase (rxn04634): UDP-glucose + Cyanidin 3-O-rutinoside => UDP + H+ + Cyanidin 3-O-rutinoside 5-O-beta-D-glucoside. EC 2.4.1.116; dG'0 -18.3 +/- 0.5 kcal/mol (eQuilibrator); KEGG R06819; MetaCyc 2.4.1.116-RXN; Rhea 12144, 12145, 12146, 12147
uridine diphosphoglucose-cyanidin 3-rhamnosylglucoside 5-O-glucosyltransferase (rxn17501): Cyanidin-3-O-rutinosides + UDP-GLUCOSE => UDP + H+ + Cyanidin-rutinoside-glucosides. EC 2.4.1.116; dG'0 -18.9 +/- 0.4 kcal/mol (eQuilibrator); MetaCyc 2.4.1.116-RXN; also called UDP-glucose:cyanidin-3-O-D-rhamnosyl-1,6-D-glucoside 5-O-D-glucosyltransferase; UDP-glucose:cyanidin-3-O-beta-L-rhamnosyl-(1->6)-beta-D-glucoside 5-O-beta-D-glucosyltransferase; cyanidin 3-O-rutinoside 5-O-glucosyltransferase; cyanidin-3-rhamnosylglucoside 5-O-glucosyltransferase
cyanidin-3-rhamnosylglucoside 5-O-glucosyltransferase (rxn24469): Pelargonidin 3-O-rutinoside + UDP-GLUCOSE => UDP + H+ + Pelargonidin 3-rutinoside-5-glucopyranoside. EC 2.4.1.116; dG'0 -18.9 +/- 0.4 kcal/mol (eQuilibrator); MetaCyc RXN-7832
UDPglucose:dolichyl-phosphate beta-D-glucosyltransferase (rxn05914): UDP-glucose + Dolichyl phosphate <=> UDP + Dolichyl beta-D-glucosyl phosphate. EC 2.4.1.117; KEGG R01005; Rhea 15401, 15402, 15403, 15404; also called Dolichyl-phosphate beta-glucosyltransferase
UDP-glucose dolichyl-phosphate glucosyltransferase (rxn17502): DOLICHOLP + UDP-GLUCOSE <=> UDP + CPD-166. EC 2.4.1.117; MetaCyc 2.4.1.117-RXN; also called UDP-glucose:dolichol phosphate glucosyltransferase; UDP-glucose:dolicholphosphoryl glucosyltransferase; UDP-glucose:dolichyl monophosphate glucosyltransferase; UDP-glucose:dolichyl phosphate glucosyltransferase
UDP-glucose dolichyl-phosphate glucosyltransferase (rxn17503): DOLICHOLP + UDP-GLUCOSE <=> UDP + CPD-166. EC 2.4.1.117; MetaCyc 2.4.1.117-RXN; also called UDP-glucose:dolichol phosphate glucosyltransferase; UDP-glucose:dolicholphosphoryl glucosyltransferase; UDP-glucose:dolichyl monophosphate glucosyltransferase; UDP-glucose:dolichyl phosphate glucosyltransferase; obsolete duplicate of rxn17502
2.4.1.117-RXN (rxn30574): UDP-glucose + DOLICHOLP <=> UDP + CPD-166. EC 2.4.1.117, 2.4.1.117-; MetaCyc 2.4.1.117-RXN
Dolichyl-phosphate beta-glucosyltransferase (rxn31867): UDP-glucose + Dolichyl phosphate <=> UDP + Dolichyl beta-D-glucosyl phosphate. EC 2.4.1.117; KEGG R01005; Rhea 15401, 15402, 15403, 15404; also called UDPglucose:dolichyl-phosphate beta-D-glucosyltransferase; obsolete duplicate of rxn05914
UDPglucose:zeatin 7-glucosyltransferase (rxn06574): UDP-glucose + N6-Alkylaminopurine <=> UDP + H+ + N6-Alkylaminopurine-7-beta-D-glucoside. EC 2.4.1.118; KEGG R04071; Rhea 23272, 23273, 23274, 23275
UDP-glucose:N6-alkylaminopurine 9-glucosyltransferase (rxn11880): UDP-glucose + N6-Alkylaminopurine <=> UDP + H+ + N6-Alkylaminopurine-9-beta-D-glucoside. EC 2.4.1.118; KEGG R08369
uridine diphosphoglucose-zeatin 7-glucosyltransferase (rxn19362): N6-Alkylaminopurine + UDP-GLUCOSE <=> UDP + H+ + N6-Alkylaminopurine-glucoside. EC 2.4.1.118; MetaCyc CYTOKININ-7-BETA-GLUCOSYLTRANSFERASE-RXN; also called UDP-glucose:N6-alkylaminopurine 7-glucosyltransferase; UDP-glucose:zeatin 7-glucosyltransferase; cytokinin 7-beta-glucosyltransferase; cytokinin 7-glucosyltransferase
unnamed reaction (rxn46096): UDP-glucose + N6-Alkylaminopurine <=> UDP + H+ + N6-Alkylaminopurine-glucoside. EC 2.4.1.118; MetaCyc CYTOKININ-7-BETA-GLUCOSYLTRANSFERASE-RXN
Dolichyl-diphosphooligosaccharide:protein-L-asparagine oligopolysaccharidotransferase (rxn06620): Protein asparagine + Oligosaccharide-PP-Dol <=> Dolichyl diphosphate + Glycoprotein with the oligosaccharide chain attached by N-glycosyl linkage to protein L-asparagine. EC 2.4.1.119, 2.4.99.18; KEGG R04216; also called Dolichyl-diphosphooligosaccharide:protein-L-asparagine; oligopolysaccharidotransferase; not balanced as written (MI:C:55/H:87|CI:-1)
rxn07003 (rxn07003): Protein asparagine <=> Dolichyl diphosphate. EC 2.4.1.119; not balanced as written (MI:C:75/H:124/N:-3/O:4/P:2/R:-2|CI:-3)
dolichyldiphosphooligosaccharide-protein oligosaccharyltransferase (rxn17504): OLIGOSACCHARIDE-DIPHOSPHODOLICHOL + Protein-L-Asparagine <=> H+ + Dolichyl diphosphate + Glycoprotein-Asn-oligosaccharides. EC 2.4.1.119, 2.4.99.18; MetaCyc 2.4.1.119-RXN, RXN-16761; also called asparagine N-glycosyltransferase; dolichyl-diphosphooligosaccharide-protein glycotransferase; dolichyl-diphosphooligosaccharide:protein-L-asparagine oligopolysaccharidotransferase; dolichyldiphosphooligosaccharide-protein glycosyltransferase
ribophorin I family protein (rxn31288): Protein asparagine + G00008 <=> Dolichyl diphosphate + G00009. EC 2.4.1.119; not balanced as written (CPDFORMERROR)
2.4.1.119-RXN.e (rxn37918): OLIGOSACCHARIDE-DIPHOSPHODOLICHOL + Protein-L-Asparagine <=> H+ + Dolichyl diphosphate + Glycoprotein-Asn-oligosaccharides. EC 2.4.1.119, 2.4.99.18; MetaCyc 2.4.1.119-RXN, RXN-16761; also called asparagine N-glycosyltransferase; dolichyl-diphosphooligosaccharide-protein glycotransferase; dolichyl-diphosphooligosaccharide:protein-L-asparagine oligopolysaccharidotransferase; dolichyldiphosphooligosaccharide-protein glycosyltransferase; obsolete duplicate of rxn17504, rxn37919
2.4.1.119-RXN.r (rxn37919): OLIGOSACCHARIDE-DIPHOSPHODOLICHOL + Protein-L-Asparagine <=> H+ + Dolichyl diphosphate + Glycoprotein-Asn-oligosaccharides. EC 2.4.1.119, 2.4.99.18; MetaCyc 2.4.1.119-RXN, RXN-16761; also called asparagine N-glycosyltransferase; dolichyl-diphosphooligosaccharide-protein glycotransferase; dolichyl-diphosphooligosaccharide:protein-L-asparagine oligopolysaccharidotransferase; dolichyldiphosphooligosaccharide-protein glycosyltransferase; obsolete duplicate of rxn17504, rxn37918
UDPglucose:sinapate D-glucosyltransferase (rxn01713): UDP-glucose + Sinapate <=> UDP + 1-O-Sinapoyl-beta-D-glucose. EC 2.4.1.120, 2.4.1.126; dG'0 0.9 +/- 0.0 kcal/mol (openTECR); KEGG R02380; MetaCyc SINAPATE-1-GLUCOSYLTRANSFERASE-RXN; Rhea 13305, 13306, 13307, 13308; also called UDP-glucose:sinapate D-glucosyltransferase; UDP-glucose:sinapic acid glucosyltransferase; sinapate 1-glucosyltransferase; uridine 5'-diphosphoglucose-hydroxycinnamic acid acylglucosyltransferase
UDP-glucose:ferulate D-glucosyltransferase (rxn14079): UDP-glucose + Ferulate <=> UDP + 1-Feruloyl-D-glucose. EC 2.4.1.120, 2.4.1.126; dG'0 2.7 +/- 0.7 kcal/mol (eQuilibrator); KEGG R08839; Rhea 57468, 57469, 57470, 57471
sinapate 1-glucosyltransferase (rxn27204): Sinapate + UDP-GLUCOSE <=> UDP + 1-O-Sinapoyl-beta-D-glucose. EC 2.4.1.120; dG'0 0.9 +/- 0.0 kcal/mol (openTECR); MetaCyc SINAPATE-1-GLUCOSYLTRANSFERASE-RXN; also called UDP-glucose:sinapate D-glucosyltransferase; UDP-glucose:sinapic acid glucosyltransferase; uridine 5'-diphosphoglucose-hydroxycinnamic acid acylglucosyltransferase; uridine diphosphoglucose-sinapate glucosyltransferase
UDPglucose:indole-3-acetate beta-D-glucosyltransferase (rxn02220): UDP-glucose + Indoleacetate <=> UDP + Indole-3-acetyl-beta-1-D-glucose. EC 2.4.1.121; dG'0 2.7 +/- 0.7 kcal/mol (eQuilibrator); KEGG R03094; MetaCyc 2.4.1.121-RXN; Rhea 14921, 14922, 14923, 14924; also called IAA-glucose synthase; IAGlu synthase; UDP-glucose:(indol-3-yl)acetate beta-D-glucosyltransferase; UDP-glucose:indol-3-ylacetate glucosyl-transferase
UDP-glucose:indol-3-ylacetate glucosyl-transferase (rxn17505): Indoleacetate + UDP-GLUCOSE <=> UDP + Indole-3-acetyl-beta-1-D-glucose. EC 2.4.1.121; dG'0 2.0 +/- 0.6 kcal/mol (eQuilibrator); MetaCyc 2.4.1.121-RXN; also called IAA-glucose synthase; IAGlu synthase; UDP-glucose:(indol-3-yl)acetate beta-D-glucosyltransferase; UDP-glucose:indol-3-ylacetate glucosyltransferase
glycoprotein-N-acetylgalactosamine 3-beta-galactosyltransferase (rxn17506): UDP-galactose + CPD-8573 <=> UDP + H+ + BETA-D-GALACTOSYL-ETCETERA-GALACTOSAMINY. EC 2.4.1.122; MetaCyc 2.4.1.122-RXN; also called UDP-galactose:glycoprotein-N-acetyl-D-galactosamine 3-beta-D-galactosyltransferase; uridine diphosphogalactose-mucin beta-(1->3)-galactosyltransferase
unnamed reaction (rxn40770): UDP-D-galactopyranose + alpha-D-GalNAc-(1->3)-alpha-D-GalNAc-diphospho-ditrans,octacis-undecaprenol <=> UDP + H+ + beta-D-Gal-(1->3)-alpha-D-GalNAc-(1->3)-alpha-D-GalNAc-diphospho-ditrans,octacis-undecaprenol. EC 2.4.1.122; dG'0 -1.5 +/- 0.5 kcal/mol (eQuilibrator); MetaCyc RXN-14561; Rhea 36763, 36764, 36765, 36766
UDP-galactose:myo-inositol 3-alpha-D-galactosyltransferase (rxn00888): UDP-galactose + L-Inositol <=> UDP + H+ + Galactinol. EC 2.4.1.123; dG'0 -1.3 +/- 0.7 kcal/mol (eQuilibrator); KEGG R01192, R06214; MetaCyc 2.4.1.123-RXN; also called GolS; Inositol 1-alpha-galactosyltransferase; UDP-D-galactose:inositol galactosyltransferase; UDP-alpha-D-galactose:myo-inositol 3-alpha-D-galactosyltransferase
Inositol 1-alpha-galactosyltransferase (rxn33194): UDP-galactose + L-Inositol <=> UDP + H+ + Galactinol. EC 2.4.1.123; dG'0 -1.3 +/- 0.7 kcal/mol (eQuilibrator); KEGG R01192, R06214; MetaCyc 2.4.1.123-RXN; also called GolS; UDP-D-galactose:inositol galactosyltransferase; UDP-alpha-D-galactose:myo-inositol 3-alpha-D-galactosyltransferase; UDP-galactose:myo-inositol 1-alpha-D-galactosyltransferase; obsolete duplicate of rxn00888, rxn33195, rxn33199
Inositol 1-alpha-galactosyltransferase (rxn33195): UDP-galactose + L-Inositol <=> UDP + H+ + Galactinol. EC 2.4.1.123; dG'0 -1.3 +/- 0.7 kcal/mol (eQuilibrator); KEGG R01192, R06214; MetaCyc 2.4.1.123-RXN; also called GolS; UDP-D-galactose:inositol galactosyltransferase; UDP-alpha-D-galactose:myo-inositol 3-alpha-D-galactosyltransferase; UDP-galactose:myo-inositol 1-alpha-D-galactosyltransferase; obsolete duplicate of rxn00888, rxn33194, rxn33199
Inositol 1-alpha-galactosyltransferase (rxn33199): UDP-galactose + L-Inositol <=> UDP + H+ + Galactinol. EC 2.4.1.123; dG'0 -1.3 +/- 0.7 kcal/mol (eQuilibrator); KEGG R01192, R06214; MetaCyc 2.4.1.123-RXN; also called GolS; UDP-D-galactose:inositol galactosyltransferase; UDP-alpha-D-galactose:myo-inositol 3-alpha-D-galactosyltransferase; UDP-galactose:myo-inositol 1-alpha-D-galactosyltransferase; obsolete duplicate of rxn00888, rxn33194, rxn33195
unnamed reaction (rxn46403): L-Inositol + UDP-D-galactopyranose <=> UDP + H+ + Galactinol. EC 2.4.1.123; dG'0 -1.8 +/- 0.5 kcal/mol (eQuilibrator); MetaCyc 2.4.1.123-RXN; Rhea 12464, 12465, 12466, 12467
Sucrose:1,4-alpha-D-glucan 4-alpha-D-glucosyltransferase (rxn06050): D-Fructose => Sucrose. EC 2.4.1.125, 2.4.1.4, 2.4.1.5; dG'0 -61.3 +/- 1.6 kcal/mol (dGPredictor); KEGG R01823, R02120; MetaCyc DEXTRANSUCRASE-RXN; Rhea 18825, 18826, 18827, 18828, 24572, 24573; also called Sucrose:1,6-alpha-D-glucan 6-alpha-D-glucosyltransferase; amylosucrase; sucrose-1,4-alpha-glucan glucosyltransferase; sucrose-glucan glucosyltransferase; not balanced as written (MI:C:-6/H:-10/O:-5)
sucrose:1,6-alpha-D-glucan 6-alpha-D-glucosyltransferase (rxn15569): Sucrose <=> D-Fructose + Dextran. EC 2.4.1.125, 2.4.1.5; KEGG R06066; not balanced as written (MI:C:6/H:10/O:5/R:2)
sucrose-1,4-alpha-glucan glucosyltransferase (rxn17507): D-Fructose => Sucrose. EC 2.4.1.125, 2.4.1.4, 2.4.1.5; dG'0 -61.3 +/- 1.6 kcal/mol (dGPredictor); KEGG R01823, R02120; MetaCyc DEXTRANSUCRASE-RXN; Rhea 18825, 18826, 18827, 18828, 24572, 24573; also called Sucrose:1,4-alpha-D-glucan 4-alpha-D-glucosyltransferase; Sucrose:1,6-alpha-D-glucan 6-alpha-D-glucosyltransferase; amylosucrase; sucrose-glucan glucosyltransferase; not balanced as written (MI:C:-6/H:-10/O:-5); obsolete duplicate of rxn06050
UDPglucose:trans-4-hydroxycinnamate 4-O-beta-D-glucosyltransferase (rxn02117): UDP-glucose + 4-Coumarate => UDP + H+ + 4-O-beta-D-Glucosyl-4-hydroxycinnamate. EC 2.4.1.126; dG'0 -18.4 +/- 0.5 kcal/mol (eQuilibrator); KEGG R02951; MetaCyc 2.4.1.126-RXN; Rhea 21636, 21637, 21638, 21639; also called UDP-glucose-hydroxycinnamate glucosyltransferase; UDP-glucose:trans-4-hydroxycinnamate 4-O-beta-D-glucosyltransferase; hydroxycinnamate 4-beta-glucosyltransferase; hydroxycinnamoyl glucosyltransferase
UDPglucose:sinapate 4-O-beta-D-glucosyltransferase (rxn12174): UDP-glucose + Sinapate <=> UDP + H+ + 4-O-beta-D-Glucosyl-sinapate. EC 2.4.1.126; KEGG R08533
hydroxycinnamoyl glucosyltransferase (rxn12175): UDP-glucose + 4-Coumarate <=> UDP + p-Coumaroyl-D-glucose. EC 2.4.1.126; dG'0 2.7 +/- 0.7 kcal/mol (eQuilibrator); KEGG R08534; Rhea 57472, 57473, 57474, 57475
UDP-glucose-hydroxycinnamate glucosyltransferase (rxn17508): 4-Coumarate + UDP-GLUCOSE => UDP + H+ + 4-O-beta-D-Glucosyl-4-hydroxycinnamate. EC 2.4.1.126; dG'0 -19.1 +/- 0.4 kcal/mol (eQuilibrator); MetaCyc 2.4.1.126-RXN; also called UDP-glucose:trans-4-hydroxycinnamate 4-O-beta-D-glucosyltransferase; hydroxycinnamate 4-beta-glucosyltransferase; hydroxycinnamoyl glucosyltransferase; uridine diphosphoglucose-hydroxycinnamate glucosyltransferase
hydroxycinnamte 4-beta-glucosyltransferase (rxn43797): UDP-glucose + Daphnetin => UDP + H+ + 4-O- beta -D-glucosyl-daphnetin. EC 2.4.1.126; dG'0 -18.4 +/- 0.5 kcal/mol (eQuilibrator); MetaCyc RXN-13450
UDPglucose:(-)-menthol O-beta-D-glucosyltransferase (rxn01568): UDP-glucose + L-Menthol <=> UDP + H+ + (-)-Menthyl O-beta-D-glucoside. EC 2.4.1.127; dG'0 -1.4 +/- 0.6 kcal/mol (eQuilibrator); KEGG R02179; MetaCyc 2.4.1.127-RXN; Rhea 11520, 11521, 11522, 11523; also called UDP-glucose:(-)-menthol O-beta-D-glucosyltransferase; UDPglucose:monoterpenol glucosyltransferase; monoterpenol beta-glucosyltransferase; uridine diphosphoglucose-monoterpenol glucosyltransferase
UDPglucose:monoterpenol glucosyltransferase (rxn17509): L-Menthol + UDP-GLUCOSE <=> UDP + H+ + (-)-Menthyl O-beta-D-glucoside. EC 2.4.1.127; dG'0 -2.1 +/- 0.5 kcal/mol (eQuilibrator); MetaCyc 2.4.1.127-RXN; also called UDP-glucose:(-)-menthol O-beta-D-glucosyltransferase; monoterpenol beta-glucosyltransferase; uridine diphosphoglucose-monoterpenol glucosyltransferase
UDPglucose:scopoletin O-beta-D-glucosyltransferase (rxn02568): UDP-glucose + Scopoletin => UDP + H+ + Scopolin. EC 2.4.1.128; dG'0 -18.4 +/- 0.5 kcal/mol (eQuilibrator); KEGG R03594; MetaCyc SCOPOLETIN-GLUCOSYLTRANSFERASE-RXN; Rhea 20453, 20454, 20455, 20456; also called SGTase; UDP-glucose:scopoletin O-beta-D-glucosyltransferase; UDP-glucose:scopoletin glucosyltransferase; scopoletin glucosyltransferase
uridine diphosphoglucose-scopoletin glucosyltransferase (rxn27101): Scopoletin + UDP-GLUCOSE => UDP + H+ + Scopolin. EC 2.4.1.128; dG'0 -19.0 +/- 0.4 kcal/mol (eQuilibrator); MetaCyc SCOPOLETIN-GLUCOSYLTRANSFERASE-RXN; also called SGTase; UDP-glucose:scopoletin O-beta-D-glucosyltransferase; UDP-glucose:scopoletin glucosyltransferase; scopoletin glucosyltransferase
[poly-N-acetyl-D-glucosaminyl-(1->4)-(N-acetyl-D-muramoylpentapeptide)]-diphosphoundecaprenol:[N-acetyl-D-glucosaminyl-(1->4)-N-acetyl-D-muramoylpentapeptide]-diphosphoundecaprenol polysaccharidetransferase (rxn06718): Bactoprenyl diphosphate => Undecaprenyl-diphospho-N-acetylmuramoyl--N-acetylglucosamine-L-ala-D-glu-meso-2-6-diaminopimeloyl-D-ala-D-ala. EC 2.4.1.129; KEGG R04519; also called bactoprenyldiphospho-N-acetylmuramoyl-(N-acetyl-D-glucosaminyl)-pentapeptide:peptidoglycan N-acetylmuranoyl-N-acetyl-D-glucosaminyltransferase; not balanced as written (MI:C:-40/H:-63/N:-8/O:-21|CI:1)
[poly-N-acetyl-D-glucosaminyl-(1->4)-(N-acetyl-D-muramoylpentapeptide)]-diphosphoundecaprenol:[N-acetyl-D-glucosaminyl-(1->4)-N-acetyl-D-muramoylpentapeptide]-diphosphoundecaprenol polysaccharidetransferase (rxn07070): Bactoprenyl diphosphate => Undecaprenyl-diphospho-N-acetylmuramoyl-(N-acetylglucosamine)-L-alanyl-gamma-D-glutamyl-L-lysyl-D-alanyl-D-alanine. EC 2.4.1.129; KEGG R06178; not balanced as written (MI:C:-39/H:-64/N:-8/O:-19)
Peptidoglycan glycosyltransferase (rxn17510): Bactoprenyl diphosphate => GlcNAc-(1->4)-MurNAc(oyl-L-Ala-gamma-D-Glu-L-Lys-D-Ala-D-Ala)-diphosphoundecaprenol. EC 2.4.1.129; not balanced as written (MI:C:-39/H:-64/N:-8/O:-19)